AHDC1: pathway-derived functional interactions
Reactome functional interaction network. Organism: Homo sapiens.

AHDC1 is acted on by [expression control] ZNF263.